# Vasopressin and oxytocin receptors
Class: G protein-coupled receptor

Members:
1. V1A receptor: AVPR1A (arginine vasopressin receptor 1A)
2. V1B receptor: AVPR1B (arginine vasopressin receptor 1B)
3. V2 receptor: AVPR2 (arginine vasopressin receptor 2)
4. OT receptor: OXTR (oxytocin receptor)